Gstcd (MGI:MGI:1914803)
Organism: Mus musculus
Type: Gene Ontology causal activity model

Annotated activities:
- Gstcd has no recorded biological process [no data found: GO_REF:0000015]
- Gstcd has protein binding; input Ufc1 [physical interaction: PMID 11591653]